Complex: Clathrin, endocytosis-mediating complex, CLTA variant
Organism: Bos taurus
Complex Portal accession: CPX-26708
Also called: CLTA-CLTC complex
Assembly: Heterohexamer

Building block of the polyhedral coat of coated pits and vesicles, forming a polymeric mechanical scaffold on the vesicle surface. Endocytosis-mediating complex; involved in the intracellular trafficking of a wide range of cargo, clathrin-coated vesicles are major carriers of lipids and proteins between intracellular membrane-bound compartments. Clathrin is also involved in various cellular and biological processes, such as chromosomal segregation during mitosis and organelle biogenesis. While clathrin's heavy chain is well-conserved, light-chain specificity is said to be both tissue and specific-specific, and there is some suggestion that lattices formed from mixtures of clathrin with CLTA (CPX-26707) and CLTB have different assembly properties and are more efficient in membrane deformation compared to lattices with only one type of neuronal light chain.

Properties: Clathrin’s light and heavy chains interact to form a "fidget-spinner like" triskelion composed of three highly extended subunits that radiate from a central hub. The N-terminus of the heavy chain is located in the terminal domain, while the C-terminus lies at the vertex. The heavy chain's terminal domain is a seven-blade beta-propeller, connected to a linker formed of alpha-helical zig-zag. The proximal segment is largely formed of the clathrin heavy-chain repeat (CHCR) larger repeating motif of about 145 amino acids or five alpha-helical zigzags. A clathrin “leg” is about 475 angstroms long and, with the exception of a globular element at the N-terminus of the heavy chain, it is uniform in thickness. The leg's characteristic curl consists of a proximal segment, a knee, a distal segment, an ankle, a linker, and a terminal domain. Triskelions assemble into a coat in which the legs interdigitate to create a lattice of open hexagonal and pentagonal faces in a range of designs. Clathrin assemblies include mini-coats with tetrahedral symmetry, hexagonal barrels with D6 symmetry, and footballs with icosahedral symmetry.

Gene Ontology: clathrin complex (GO:0071439); clathrin coat assembly (GO:0048268); clathrin coat disassembly (GO:0072318); clathrin-dependent endocytosis (GO:0072583)

Components:
CLTA (Clathrin light chain A, UniProt P04973), 3 copies
CLTC (Clathrin heavy chain 1, UniProt P49951), 3 copies

PDB structures: 3IYV, 1XI4
Evidence: physical interaction evidence used in manual assertion (ECO:0000353); emdb:EMD-5119
References: PMID 20493816, PMID 15502812, PMID 30975920, PMID 34970544